Compound: Galanin
KEGG compound C15901

Properties
  Sequence: Gly Trp Thr Leu Asn Ser Ala Gly Tyr Leu Leu Gly Pro His Ala Val Gly Asn His Arg Ser Phe Ser Asp Lys Asn Gly Leu Thr Ser
  Type: Peptide
  Organism: Homo sapiens

Classification
  Bioactive peptides > Neuropeptides > Feeding-related peptide

Cross-references
  PubChem: 47205220
  ChEBI: 80161
  NIKKAJI: J671.273H
